Cortactin Is Required for Efficient FAK, Src and Abl Tyrosine Kinase Activation and Phosphorylation of Helicobacter pylori CagA
Cortactin Is Required for Efficient FAK, Src and Abl Tyrosine Kinase Activation and Phosphorylation of Helicobacter pylori CagA. Jakob Knorr, et al. Int J Mol Sci. 2021 Jun;22(11):6045. PMC8199859, F7

Proposed model for the activation of FAK, Src, and Abl kinases during infection with H. pylori. (A) Schematic overview of successive activation of host cell proteins, resulting in CagA phosphorylation. (B) H. pylori attaches to the membrane of AGS wt cells and injects CagA into the cytoplasm via its T4SS (step 1). CagA induces the activation of the serine kinase Erk in a phosphorylation-independent fashion (2). Erk phosphorylates cortactin at serine 405, allowing an interaction between cortactin and integrin-bound FAK through the SH3 domain of cortactin (3). The binding of cortactin to FAK induces autophosphorylation of FAK at tyrosine 397 (4). Src binds to FAK PY397 and becomes phosphorylated at tyrosine 418 by FAK, while also phosphorylating the remaining tyrosine phosphosites of FAK (5). Activated Src phosphorylates integrin-bound Abl at tyrosine 412 (6). Activated Src and Abl then phosphorylate CagA at its EPIYA-motifs (7 and 8). (C) H. pylori attaches to the membrane of an AGS∆cttn cell and injects CagA into the cytoplasm via T4SS (1), where it induces the activation of Erk in a phosphorylation-independent fashion (2). Due to the absence of cortactin, the signaling pathway, however, comes to a premature end after Erk activation (3), since cortactin cannot induce anymore the autophosphorylation of FAK (4). Thus, Src does not bind to FAK and therefore neither phosphorylates FAK’s remaining phosphosites nor becomes phosphorylated itself (5). As Src is still in its inactive form, it also fails to activate Abl (6), which therefore results in diminished phosphorylation of CagA (steps 7 and 8).
